AM 251
Rattus norvegicus, Comparative Toxicogenomics Database, MeSH C103505

AM 251 results in increased expression of mRNA:
- Agrp, Avp, Cartpt, Crh, Oxt, Pomc (PMID 26468265)

AM 251 results in decreased expression of protein:
- Glo1, Gpi (PMID 26671069)

AM 251 results in decreased activity of protein:
- Cnr1 (PMID 27114535)

AM 251 results in increased methylation of promoter:
- Cnr1 (PMID 30496751)

AM 251 results in decreased expression of mRNA:
- Dld (PMID 26671069)

AM 251 results in increased secretion of protein:
- Oxt (PMID 26468265)

Interactions in context:
- AM 251 promotes the reaction [[Water deficiency co-treated with Sodium Chloride, Dietary deficiency] results in increased expression of AGRP mRNA] (PMID 26468265)
- AM 251 promotes the reaction [[Water deficiency co-treated with Sodium Chloride, Dietary deficiency] results in increased expression of AVP mRNA] (PMID 26468265)
- [AM 251 co-treated with Water deficiency co-treated with Sodium Chloride, Dietary deficiency] results in increased expression of CARTPT mRNA (PMID 26468265)
- AM 251 binds to and results in decreased activity of CNR1 protein (PMID 12509806, 31622603)
- [AM 251 binds to and results in decreased activity of CNR1 protein] which results in decreased activity of nimesulide (PMID 20590570)
- AM 251 inhibits the reaction [1-(cyclohexylmethyl)-1H-indole-3-carboxylic acid 8-quinolinyl ester binds to and results in increased activity of CNR1 protein] (PMID 26686391)
- AM 251 inhibits the reaction [1-pentyfluoro-1H-indole-3-carboxylic acid 8-quinolinyl ester binds to and results in increased activity of CNR1 protein] (PMID 26686391)
- AM 251 inhibits the reaction [(3R)-((2,3-dihydro-5-methyl-3-((4-morpholinyl)methyl)pyrrolo-(1,2,3-de)-1,4-benzoxazin-6-yl)(1-naphthalenyl))methanone results in decreased expression of CNR1 mRNA] (PMID 29113897)
- AM 251 inhibits the reaction [(3R)-((2,3-dihydro-5-methyl-3-((4-morpholinyl)methyl)pyrrolo-(1,2,3-de)-1,4-benzoxazin-6-yl)(1-naphthalenyl))methanone results in decreased expression of CNR1 protein] (PMID 29113897)
- AM 251 inhibits the reaction [Dietary Carbohydrates results in decreased expression of CNR1 protein] (PMID 26671069)
- AM 251 inhibits the reaction [HU 211 results in decreased expression of CNR1 protein] (PMID 31199905)
- AM 251 inhibits the reaction [Methylazoxymethanol Acetate results in increased expression of CNR1 mRNA] (PMID 30496751)
- AM 251 inhibits the reaction [N-(1-adamantyl)-1-(5-fluoropentyl)-1H-indazole-3-carboxamide binds to and results in increased activity of CNR1 protein] (PMID 26686391)
- AM 251 inhibits the reaction [N-(adamantan-1-yl)-1-(5-fluoropentyl)-1H-indole-3-carboxamide binds to and results in increased activity of CNR1 protein] (PMID 26686391)
- AM 251 inhibits the reaction [Dietary Carbohydrates results in decreased expression of COX4I1 mRNA] (PMID 26671069)
- AM 251 inhibits the reaction [Dietary Fats results in decreased expression of COX4I1 mRNA] (PMID 26671069)
- [AM 251 co-treated with Water deficiency co-treated with Sodium Chloride, Dietary deficiency] results in increased expression of CRH mRNA (PMID 26468265)
- AM 251 inhibits the reaction [Dietary Carbohydrates results in decreased expression of DLD mRNA] (PMID 26671069)
- AM 251 inhibits the reaction [Dietary Carbohydrates results in decreased expression of DLD protein] (PMID 26671069)
- AM 251 inhibits the reaction [Dietary Carbohydrates results in increased expression of ENO3 protein] (PMID 26671069)
- AM 251 inhibits the reaction [Dietary Carbohydrates results in decreased expression of GLO1 protein] (PMID 26671069)
- AM 251 inhibits the reaction [Dietary Fats results in decreased expression of GLO1 protein] (PMID 26671069)
- AM 251 inhibits the reaction [Dietary Carbohydrates results in increased expression of GPI protein] (PMID 26671069)
- AM 251 inhibits the reaction [[Water deficiency co-treated with Sodium Chloride, Dietary deficiency] results in increased expression of HCRT mRNA] (PMID 26468265)
- AM 251 inhibits the reaction [(3R)-((2,3-dihydro-5-methyl-3-((4-morpholinyl)methyl)pyrrolo-(1,2,3-de)-1,4-benzoxazin-6-yl)(1-naphthalenyl))methanone promotes the reaction [Carbon Monoxide results in increased expression of IL33 protein]] (PMID 31732924)
- AM 251 inhibits the reaction [Dietary Carbohydrates results in increased expression of LDHA protein] (PMID 26671069)
- [AM 251 co-treated with Water deficiency co-treated with Sodium Chloride, Dietary deficiency] results in increased expression of NPY mRNA (PMID 26468265)
- AM 251 promotes the reaction [[Water deficiency co-treated with Sodium Chloride, Dietary deficiency] results in increased expression of OXT mRNA] (PMID 26468265)
- AM 251 promotes the reaction [[Water deficiency co-treated with Sodium Chloride, Dietary deficiency] results in increased expression of POMC mRNA] (PMID 26468265)
- AM 251 affects the reaction [(3R)-((2,3-dihydro-5-methyl-3-((4-morpholinyl)methyl)pyrrolo-(1,2,3-de)-1,4-benzoxazin-6-yl)(1-naphthalenyl))methanone affects the expression of SLC6A3 mRNA] (PMID 29113897)
- AM 251 affects the reaction [(3R)-((2,3-dihydro-5-methyl-3-((4-morpholinyl)methyl)pyrrolo-(1,2,3-de)-1,4-benzoxazin-6-yl)(1-naphthalenyl))methanone affects the expression of TH mRNA] (PMID 29113897)

Effects on cell and tissue processes:
- AM 251 inhibits the reaction [Dietary Carbohydrates results in increased adipose tissue development], in Abdominal Muscles (PMID 26671069)
- AM 251 inhibits the reaction [Dietary Fats results in increased adipose tissue development], in Abdominal Muscles (PMID 26671069)
- AM 251 affects adult feeding behavior (PMID 26671069)
- [AM 251 co-treated with Dietary Carbohydrates] affects adult feeding behavior (PMID 26671069)
- [AM 251 co-treated with Dietary Fats] affects adult feeding behavior (PMID 26671069)
- AM 251 inhibits the reaction [[1-(cyclohexylmethyl)-1H-indole-3-carboxylic acid 8-quinolinyl ester affects dopamine metabolic process] which results in increased abundance of Dopamine], in Nucleus Accumbens (PMID 26686391)
- AM 251 inhibits the reaction [[Water deficiency co-treated with Sodium Chloride, Dietary deficiency] results in increased drinking behavior] (PMID 26468265)
- [Gallamine Triethiodide co-treated with AM 251] inhibits the reaction [Carbachol affects excitatory postsynaptic potential], in Mesencephalon (PMID 18678620)
- AM 251 inhibits the reaction [Dronabinol results in decreased exploration behavior] (PMID 30538288)
- AM 251 results in increased fatty acid derivative metabolic process, in Prefrontal Cortex (PMID 30496751)
- [AM 251 results in increased fatty acid derivative metabolic process] which results in increased abundance of glyceryl 2-arachidonate, in Prefrontal Cortex (PMID 30496751)
- [Methylazoxymethanol Acetate co-treated with AM 251] results in increased fatty acid derivative metabolic process, in Prefrontal Cortex (PMID 30496751)
- [[Methylazoxymethanol Acetate co-treated with AM 251] results in increased fatty acid derivative metabolic process] which results in decreased abundance of glyceryl 2-arachidonate, in Prefrontal Cortex (PMID 30496751)
- AM 251 inhibits the reaction [Carbachol affects inhibitory postsynaptic potential], in Mesencephalon (PMID 18678620)
- Gallamine Triethiodide promotes the reaction [AM 251 inhibits the reaction [Carbachol affects inhibitory postsynaptic potential]], in Mesencephalon (PMID 18678620)
- AM 251 inhibits the reaction [(3R)-((2,3-dihydro-5-methyl-3-((4-morpholinyl)methyl)pyrrolo-(1,2,3-de)-1,4-benzoxazin-6-yl)(1-naphthalenyl))methanone results in decreased multicellular organismal response to stress], in Nucleus Accumbens (PMID 26289146)
- AM 251 inhibits the reaction [[(3R)-((2,3-dihydro-5-methyl-3-((4-morpholinyl)methyl)pyrrolo-(1,2,3-de)-1,4-benzoxazin-6-yl)(1-naphthalenyl))methanone results in decreased multicellular organismal response to stress] which results in increased positive regulation of long-term synaptic potentiation], in Nucleus Accumbens (PMID 26289146)
- AM 251 results in decreased negative regulation of glutamate secretion, neurotransmission, in Dorsal Raphe Nucleus, Serotonergic Neurons (PMID 27114535)
- AM 251 results in decreased negative regulation of glutamate secretion, neurotransmission, in Dorsal Raphe Nucleus, GABAergic Neurons (PMID 27114535)
- AM 251 inhibits the reaction [cyclohexyl carbamic acid 3'-carbamoylbiphenyl-3-yl ester inhibits the reaction [Dronabinol results in increased negative regulation of long-term synaptic depression]], in Prefrontal Cortex, Neurons, Afferent (PMID 29982505)
- AM 251 results in increased negative regulation of long-term synaptic depression, in Prefrontal Cortex, Neurons, Afferent (PMID 29982505)
- AM 251 affects the reaction [(3R)-((2,3-dihydro-5-methyl-3-((4-morpholinyl)methyl)pyrrolo-(1,2,3-de)-1,4-benzoxazin-6-yl)(1-naphthalenyl))methanone affects regulation of membrane hyperpolarization], in Prefrontal Cortex, Pyramidal Cells (PMID 31653479)
- AM 251 inhibits the reaction [Dronabinol results in decreased response to pain], in Masseter Muscle (PMID 28722246)
- AM 251 affects the reaction [[Water deficiency co-treated with Sodium Chloride, Dietary deficiency] affects response to salt stress] (PMID 26468265)
- AM 251 inhibits the reaction [cyclohexyl carbamic acid 3'-carbamoylbiphenyl-3-yl ester affects social behavior], in Basolateral Nuclear Complex (PMID 31622603)
- AM 251 inhibits the reaction [Methylazoxymethanol Acetate results in decreased social behavior] (PMID 30496751)
- AM 251 inhibits the reaction [neuropeptide Y, Leu(31)-Pro(34)- affects social behavior], in Basolateral Nuclear Complex (PMID 31622603)
- AM 251 results in decreased social behavior (PMID 30496751)
- AM 251 inhibits the reaction [cyclohexyl carbamic acid 3'-carbamoylbiphenyl-3-yl ester results in decreased startle response], in Basolateral Nuclear Complex (PMID 31622603)
- AM 251 inhibits the reaction [cyclohexyl carbamic acid 3'-carbamoylbiphenyl-3-yl ester inhibits the reaction [Dronabinol results in decreased swimming behavior]], in Prefrontal Cortex, Neurons, Afferent (PMID 29982505)
- AM 251 inhibits the reaction [3-(5-dimethylcarbamoylpent-1-enyl)-N-(2-hydroxy-1-methylethyl)benzamide inhibits the reaction [Methoxamine results in increased vasoconstriction]], in Mesenteric Arteries (PMID 17891160)
- AM 251 inhibits the reaction [(3R)-((2,3-dihydro-5-methyl-3-((4-morpholinyl)methyl)pyrrolo-(1,2,3-de)-1,4-benzoxazin-6-yl)(1-naphthalenyl))methanone analog inhibits the reaction [Norepinephrine results in increased vasoconstriction]], in Retina, Capillaries (PMID 29059679)
- AM 251 inhibits the reaction [(3R)-((2,3-dihydro-5-methyl-3-((4-morpholinyl)methyl)pyrrolo-(1,2,3-de)-1,4-benzoxazin-6-yl)(1-naphthalenyl))methanone affects vocalization behavior] (PMID 31653479)
- AM 251 inhibits the reaction [Dronabinol affects vocalization behavior] (PMID 31653479)
